Kinetic measurements of one enzymatic reaction
Cavia porcellus: morphine 6-dehydrogenase (EC 1.1.1.218). Source: Purification and characterization of guinea pig liver morphine 6-dehydrogenase (PMID 2580834).
  forward direction; tissue liver; rate law Michaelis-Menten; pH 9.7, 25 °C; Vmax 1.833e-06 katal g^-1, Km(Dihydrocodeine) 0.00154 M, concentration(NAD+) 0.001 M, Vmax/Km(Dihydrocodeine) 0.001183 katal M^-1 g^-1

Reaction: NAD+ + Dihydrocodeine <-> NADH + H+ + Hydrocodone (SABIO-RK)
MetaNetX Reaction: MNXR129359